Pathway: N(7)-methylguanine-tRNA biosynthesis
Organism: Escherichia coli (strain K12)

Class: tRNA modification

Member: tRNA (guanine-N(7)-)-methyltransferase, gene trmB (b2960), UniProt P0A8I5, EC 2.1.1.33
  guanosine(46) in tRNA + S-adenosyl-L-methionine = N(7)-methylguanosine(46) in tRNA + S-adenosyl-L-homocysteine [RHEA:42708] PMID:12730187
  Function: Catalyzes the formation of N(7)-methylguanine at position 46 (m7G46) in tRNA.
  Evidence for the pathway: curator inference (PMID:12730187)
